Reaction: (5Z,8Z,11Z,14Z)-eicosatetraenoyl-CoA (MNXM1104493) + 1-hexadecanoyl-sn-glycero-3-phospho-(1D-myo-inositol) (MNXM1104719) = 1-hexadecanoyl-2-(5Z,8Z,11Z,14Z-eicosatetraenoyl)-sn-glycero-3-phospho-D-myo-inositol (MNXM680596) + CoA (MNXM727276)
Mass and charge balanced.

The same reaction in each source database:
- Rhea: 1-hexadecanoyl-sn-glycero-3-phospho-(1D-myo-inositol) + (5Z,8Z,11Z,14Z)-eicosatetraenoyl-CoA = 1-hexadecanoyl-2-(5Z,8Z,11Z,14Z-eicosatetraenoyl)-sn-glycero-3-phospho-D-myo-inositol + CoA
- SABIO-RK: Arachidonyl-CoA + 1-Palmitoyl-2-lysophosphatidylinositol = Coenzyme A + 1-Palmitoyl-2-arachidonoyl phosphatidylinositol

Names: 1-acylglycerol-3-phosphate O-acyltransferase
EC numbers: 2.3.1.51 (1-acylglycerol-3-phosphate O-acyltransferase)
Source identifiers: Rhea 35867, SABIO-RK 15632
MetaNetX MNXR167101
